Organism: Homo sapiens
Source: HGNC, mainclass

Members (5):
- PLK1, PLK2, PLK3, PLK4, PLK5

Category: Polo like kinase family